Drug: Caplacizumab (USAN/INN)
KEGG drug D11160
Also called: Caplacizumab (genetical recombination) (JAN); Caplacizumab-yhdp; Cablivi (TN)

## Properties
  Formula: C1213H1891N357O380S10
  Exact mass: 27858.6828
  Mol weight: 27875.83
  Type: Peptide Monoclonal antibody
  Sequence: EVQLVESGGG LVQPGGSLRL SCAASGRTFS YNPMGWFRQA PGKGRELVAA ISRTGGSTYY PDSVEGRFTI SRDNAKRMVY LQMNSLRAED TAVYYCAAAG VRAEDGRVRT LPSEYTFWGQ GTQVTVSSAA AEVQLVESGG GLVQPGGSLR LSCAASGRTF SYNPMGWFRQ APGKGRELVA AISRTGGSTY YPDSVEGRFT ISRDNAKRMV YLQMNSLRAE DTAVYYCAAA GVRAEDGRVR TLPSEYTFWG QGTQVTVSS (Disulfide bridge: 22-96, 153-227)

## Efficacy
  Platelet aggregation inhibitor, Anti-vWF antibody

## Diseases
  Acquired thrombotic thrombocytopenic purpura

## Targets
  VWF

## Pathways of the targets
  Complement and coagulation cascades (hsa04610)
  Platelet activation (hsa04611)

## Class
  Blood modifier agent
  DG01950  Antithrombotic agent
  DG01712  Antiplatelet agent

## Classification
  Anatomical Therapeutic Chemical (ATC) classification > B BLOOD AND BLOOD FORMING ORGANS > B01 ANTITHROMBOTIC AGENTS > B01A ANTITHROMBOTIC AGENTS > B01AX Other antithrombotic agents > B01AX07 Caplacizumab
  USP drug classification > Blood Products and Modifiers > Platelet Modifying Agents > Platelet Modifying Agents, Other > Caplacizumab
  Therapeutic category of drugs in Japan > 3  Agents affecting metabolism > 33  Blood and body fluid agents > 339  Miscellaneous > 3399  Others
  Drug groups > Blood modifier agent > DG01950  Antithrombotic agent > DG01712  Antiplatelet agent
  Target-based classification of drugs > Peptidases and inhibitors > Other related factors > Complement and coagulation > VWF
  New drug approvals in the USA [br08319.html] > New molecular entities and new therapeutic biological products
  New drug approvals in Europe [br08329.html] > European public assessment reports (EPAR) authorised medicine
  New drug approvals in Japan [br08318.html] > Drugs with new active ingredients
  New drug approvals in the USA, Europe and Japan [br08328.html] > Approval dates by FDA, EMA and PMDA

## Comment
  Treatment of thrombotic thrombocytopenic purpura, thrombosis
  Therapeutic category: 3399
  ATC code: B01AX07
  Product: D11160<JP/US>

## Cross-references
  CAS: 915810-67-2
  PubChem: 376219084
